A KEGG ortholog group

Functional classification
  KEGG Orthology (KO) > Brite Hierarchies > Protein families: genetic information processing > Ubiquitin system
  Ubiquitin system > Ubiquitin ligases (E3) > Single Ring-finger type E3 > TRIM/RBCC proteins

The ortholog described above: tripartite motif-containing protein 35
KEGG ortholog K12012
Symbol: TRIM35

Genes in model organisms
  Homo sapiens (human): TRIM35
  Mus musculus (house mouse): Trim35
  Rattus norvegicus (rat): Trim35
  Danio rerio (zebrafish): trim35-33, 100002570, trim35-44, trim35-30, 110437850, trim35-36, trim35-24, si:ch211-175l6.2, trim35-22, trim35-23, trim35-19, trim35-20, trim35-12, trim35-10, trim35-45

References
  Lalonde JP et al. HLS5, a novel RBCC (ring finger, B box, coiled-coil) family member isolated from a hemopoietic lineage switch, is a candidate tumor suppressor. J Biol Chem 279:8181-9 (2004) doi:10.1074/jbc.M306751200
